Peptidyl-diphthamide biosynthesis in Methanocaldococcus jannaschii (strain ATCC 43067 / DSM 2661 / JAL-1 / JCM 10045 / NBRC 100440) (Methanococcus jannaschii)

Class: Protein modification

Member: 2-(3-amino-3-carboxypropyl)histidine synthase, gene dph2 (MJ0483), UniProt Q57907, EC 2.5.1.108
  L-histidyl-[translation elongation factor 2] + S-adenosyl-L-methionine = 2-[(3S)-amino-3-carboxypropyl]-L-histidyl-[translation elongation factor 2] + S-methyl-5'-thioadenosine + H(+) [RHEA:36783]
  Cofactors: [4Fe-4S] cluster
Member: Diphthine synthase, gene dphB (MJ1274), UniProt Q58670, EC 2.1.1.98
  2-[(3S)-amino-3-carboxypropyl]-L-histidyl-[translation elongation factor 2] + 3 S-adenosyl-L-methionine = diphthine-[translation elongation factor 2] + 3 S-adenosyl-L-homocysteine + 3 H(+) [RHEA:36415]
  Function: S-adenosyl-L-methionine-dependent methyltransferase that catalyzes the trimethylation of the amino group of the modified target histidine residue in translation elongation factor 2 (EF-2), to form an intermediate called diphthine. The three successive methylation reactions represent the second step of diphthamide biosynthesis.
  Evidence for the pathway: by sequence model
